1-(4-(6-bromobenzo(1,3)dioxol-5-yl)-3a,4,5,9b-tetrahydro-3H-cyclopenta(c)quinolin-8-yl)ethanone
Ovis aries, Comparative Toxicogenomics Database, MeSH C517943

1-(4-(6-bromobenzo(1,3)dioxol-5-yl)-3a,4,5,9b-tetrahydro-3H-cyclopenta(c)quinolin-8-yl)ethanone results in increased expression of mRNA:
- ABCG1, ACKR3, APOBEC3A, ARL4C, CCN1, CCN2, CD83, CDC42EP2, CXCR4, ERRFI1, ETS2, F3, FAM20A, FRAT2, GPR171, GPR18, HBEGF, HYKK, IL33, JUN, MFSD12, MID1IP1, MYLIP, NFKBID, NR4A1, NR4A2, NR4A3, OSM, PDE4B, PDGFB, PERM1, PPIF, PPP1R3C, RGS1, RIN3, SDS, SIK1, SLC1A5, SLC2A3, SLC39A8, SREBF1, STAR, TAGLN (PMID 36737804)

1-(4-(6-bromobenzo(1,3)dioxol-5-yl)-3a,4,5,9b-tetrahydro-3H-cyclopenta(c)quinolin-8-yl)ethanone results in decreased expression of mRNA:
- C18H15ORF39, CSTF2T, GADD45B, RGS3, TNF, TUBB, TXNIP (PMID 36737804)

Effects on cell and tissue processes:
- 1-(4-(6-bromobenzo(1,3)dioxol-5-yl)-3a,4,5,9b-tetrahydro-3H-cyclopenta(c)quinolin-8-yl)ethanone affects progesterone secretion, in Granulosa Cells, Cells, Cultured (PMID 36737804)
- [1-(4-(6-bromobenzo(1,3)dioxol-5-yl)-3a,4,5,9b-tetrahydro-3H-cyclopenta(c)quinolin-8-yl)ethanone affects progesterone secretion] which results in increased secretion of Progesterone, in Granulosa Cells, Cells, Cultured (PMID 36737804)
